MNXR201581: reaction in the MetaNetX namespace

Reaction: an aromatic L-alpha-amino acid [side 1] + L-thyroxine [side 2] = an aromatic L-alpha-amino acid [side 2] + L-thyroxine [side 1]
Mass and charge balanced. Transport between compartments.

The same reaction in each source database:
- Rhea 71435: L-thyroxine(out) + an aromatic L-alpha-amino acid(in) = L-thyroxine(in) + an aromatic L-alpha-amino acid(out)
